Ceramides and derivatives
=========================

SwissLipids class SLM:000000834.
Abbreviation: Cer derivatives
Parent class: Sphingolipids
Formula: C4H6NO2R3
SMILES: O[C@H]([*])[C@H](C[*])NC([*])=O
ChEBI: CHEBI:17761
Subclasses: Ceramide phosphoinositol; Ceramide phosphomannosylinositol; Ins-1-P-6-Man-1-2-Ins-1-P-Cer; Sphingomyelin; Ceramide phosphate; Ceramide phosphoethanolamine; Hexosyl ceramide; Dihexosyl ceramide; Sulfohexosyl ceramide; Sulfodihexosyl ceramide; Ceramide; Ganglioside; Globoside; Isogloboside
Lipid structures in the class: 6